VPS70 (SGD:S000003887)
Organism: Saccharomyces cerevisiae S288C
Type: Gene Ontology causal activity model

Annotated activities:
- VPS70 acts in protein targeting to vacuole [high throughput mutant phenotypic: PMID 12134085]
- VPS70 has zinc ion binding [automatically integrated combinatorial: PMID 30358795]
Other statements:
- VPS70 (located in endoplasmic reticulum) [high throughput direct assay: PMID 26928762]